Relations of Homo sapiens ALDH1L1 in HumanCyc, through Pathway Commons
These relations were computed from reaction records, so a cited paper may support only one of the underlying steps.

ALDH1L1 catalyses a step that precedes the step catalysed by DMGDH [PMID 6180732, 18848533]; FTCD [PMID 2733692, 12815595, 18848533].